# Triptolide
KEGG compound C09204

Properties
* Formula: C20H24O6
* Exact mass: 360.1573
* Mol weight: 360.40

Classification
* Phytochemical compounds > Terpenoids > Diterpenoids (C20) > Others

Cross-references
* CAS: 38748-32-2
* PubChem: 11395
* ChEBI: 9747
* KNApSAcK: C00003494
* PDB-CCD: TLI[PDBj]
* J-GLOBAL: J37.200E
